Primary phosphatases function as tumor suppressors and their signaling pathways
Phosphatases: The New Brakes for Cancer Development?. Qingxiu Zhang, et al. Enzyme Res. 2012;2012:659649. PMC3206369, F1

The primary phosphatases function as tumor suppressors and their signaling pathways. This model demonstrates the roles of PTEN, INPP4B, SHIP1/2, and PP2A in regulation of signaling downstream of PI3K/Akt. Two major phospholipid pools—PI(3,4,5)P3 and PI(3,4)P2—were generated in response to stimulation of PI3K. PTEN hydrolyzed the 3′-phosphate of PI(3,4,5)P3 to terminate PI3K signaling. SHIP family members hydrolyzed the 5′-phosphate of PI(3,4,5)P3 to generate PI(3,4)P2, which, like PI(3,4,5)P3, can facilitate PDK1-dependent phosphorylation and activation of AKT. INPP4B converted PI(3,4)P2 to PI(3)P. PP2A not only dephosphorylated Akt at T308 and S473 and negatively regulated the PI3K/Akt pathway but also stabilized p53 or CDC25 and the 14-3-3 complex, inactivated the oncoprotein c-Myc, and antagonized the Wnt/β-catenin pathway. Red arrows indicate enhancing tumorigenesis activities, and green arrows indicate inhibition of tumorigenesis.

Automatic matches of the figure's words to Homo sapiens gene names (unchecked): INPP4B, PI3, PTEN, TSC2, CTNNB1, RHEB, MTOR
Automatic matches of the figure's words to Mus musculus gene names (unchecked): Inpp4b, Pten, Tsc2, Myc, Ctnnb1, Rheb, Mtor
